A KEGG ortholog group

[Diseases]
* Ovarian dysgenesis (H00599)

[Functional classification]
* KEGG Orthology (KO) > Brite Hierarchies > Protein families: genetic information processing > Proteasome
* Proteasome > Eukaryotic proteasome > Proteasome interacting proteins (PIPs) > Other PIPs

Name of this ortholog: 26S proteasome regulatory subunit, ATPase 3, interacting protein
KEGG ortholog K06695
Symbol: PSMC3IP

[Genes in model organisms]
* Homo sapiens (human): PSMC3IP
* Mus musculus (house mouse): Psmc3ip
* Saccharomyces cerevisiae (budding yeast): HOP2
* Arabidopsis thaliana (thale cress): AHP2
* Rattus norvegicus (rat): Psmc3ip
* Danio rerio (zebrafish): psmc3ip
* Oryza sativa japonica (Japanese rice): 112936008

[References]
* Enomoto R et al. Stimulation of DNA strand exchange by the human TBPIP/Hop2-Mnd1 complex. J Biol Chem 281:5575-81 (2006) doi:10.1074/jbc.M506506200
* Zangen D et al. XX ovarian dysgenesis is caused by a PSMC3IP/HOP2 mutation that abolishes coactivation of estrogen-driven transcription. Am J Hum Genet 89:572-9 (2011) doi:10.1016/j.ajhg.2011.09.006
